Ortholog: sentrin-specific protease 6
KEGG ortholog K08595
Symbol: SENP6
EC: 3.4.22.68

Functional classification:
* KEGG Orthology (KO) > Brite Hierarchies > Protein families: metabolism > Peptidases and inhibitors
* KEGG Orthology (KO) > Brite Hierarchies > Protein families: genetic information processing > Ubiquitin system
* Enzymes > 3. Hydrolases > 3.4  Acting on peptide bonds (peptidases) > 3.4.22  Cysteine endopeptidases > 3.4.22.68  Ulp1 peptidase
* Peptidases and inhibitors > Cysteine peptidases > Family C48: Ulp1 endopeptidase family
* Ubiquitin system > Deubiquitinating enzyme (DUB) > UBL-specific proteases (ULPs)

Genes in model organisms:
* Homo sapiens (human): SENP6
* Mus musculus (house mouse): Senp6
* Rattus norvegicus (rat): Senp6
* Danio rerio (zebrafish): senp6a

Cross-references:
* GO: 0016929

References:
* Kim KI et al. A new SUMO-1-specific protease, SUSP1, that is highly expressed in reproductive organs. J Biol Chem 275:14102-6 (2000) PMID:10799485
